RAB31: pathway-derived functional interactions
Reactome functional interaction network. Organism: Homo sapiens.

- RAB31 is acted on by [catalysis] GAPVD1, RIN3.
- RAB31 is functionally linked, without direction, to [same complex] CHM, CHML, GDI1, GDI2.